Organism: Staphylococcus carnosus (strain TM300)

Sub-pathway: D-glyceraldehyde 3-phosphate and acetaldehyde from 2-deoxy-alpha-D-ribose 1-phosphate
Step 1 of 2: Phosphopentomutase, gene deoB (Sca_2011), UniProt B9DKM0, EC 5.4.2.7
  2-deoxy-alpha-D-ribose 1-phosphate = 2-deoxy-D-ribose 5-phosphate [RHEA:27658]
  alpha-D-ribose 1-phosphate = D-ribose 5-phosphate [RHEA:18793]
  Cofactors: Mn(2+)
  Location: Cytoplasm
  Evidence for the pathway: by sequence model
Step 2 of 2: Deoxyribose-phosphate aldolase, gene deoC (Sca_1640), UniProt B9DMC3, EC 4.1.2.4
  2-deoxy-D-ribose 5-phosphate = D-glyceraldehyde 3-phosphate + acetaldehyde [RHEA:12821]
  Location: Cytoplasm
  Function: Catalyzes a reversible aldol reaction between acetaldehyde and D-glyceraldehyde 3-phosphate to generate 2-deoxy-D-ribose 5-phosphate.
  Evidence for the pathway: by sequence model

Pathway: 2-deoxy-D-ribose 1-phosphate degradation (carbohydrate degradation) in Staphylococcus carnosus (strain TM300).
